Seminal fluid
Organism: Homo sapiens
Source: UniProt tissue, tissue

Members (6):
CST1, CST4, PLAT, PRND, PRSS8, PTGDS